Caption: Fructose metabolism via fructokinase. This pathway is uncontrolled and can deplete ATP and is involved in uric acid production (as highlighted in the figure). Consequently, the fall in ATP and increase in uric acid can cause oxidative stress, inhibition of protein synthesis, and mitochondrial dysfunction, which can further induce obesity, insulin resistance, and fatty liver that eventually manifest in global metabolic syndrome.
Paper: The negative and detrimental effects of high fructose on the liver, with special reference to metabolic disorders. Brandon H Mai, et al. Diabetes Metab Syndr Obes. 2019;12:821-826. PMC6549781, F1
Pathway figure: Fructose metabolism via fructokinase
